EEF2KMT (family with sequence similarity 86, member A)
Signalling relations curated in SPIKE. Organism: Homo sapiens.

- Interacts with: PRTFDC1 (Y2H) [PMID 16189514, 17145710]